Pathway: Nitrogen metabolism
Organism: Mycolicibacterium smegmatis (strain ATCC 700084 / mc(2)155) (Mycobacterium smegmatis)

Class: Nitrogen metabolism

Member: Peroxynitrite isomerase 2, gene MSMEG_5792, UniProt A0R4D2, EC 5.99.-.-
  peroxynitrite => nitrate [RHEA:63116]
  Cofactors: heme b
  Function: Heme-binding protein able to scavenge peroxynitrite and to protect free L-tyrosine against peroxynitrite-mediated nitration, by acting as a peroxynitrite isomerase that converts peroxynitrite to nitrate. Therefore, this protein likely plays a role in peroxynitrite sensing and in the detoxification of reactive nitrogen and oxygen species (RNS and ROS, respectively). Is able to bind nitric oxide (NO) in vitro, but may act as a sensor of peroxynitrite levels in vivo.
  Evidence for the pathway: by sequence model
Member: Peroxynitrite isomerase 1, gene MSMEG_6574, UniProt A0R6J8, EC 5.99.-.-
  peroxynitrite => nitrate [RHEA:63116]
  Cofactors: heme b
  Evidence for the pathway: by sequence model
